Organism: Mus musculus
Source: PhosphoSitePlus kinase-substrate dataset
Notation: residue and position, then seven residues on each side, with modifiable residues in lower case

Substrates (1):
- Snca (synuclein, alpha): T64 EKtKEQVtNVGGAVV in Synuclein (in vivo, human kinase)

Kinase: Csnk1g1 (casein kinase 1, gamma 1)
